MAML1-RBP-Jkappa-Notch1 complex

Organism: Homo sapiens

Subunits:
Mastermind-like protein 1 (MAML1, UniProt Q92585). Acts as a transcriptional coactivator for NOTCH proteins. Has been shown to amplify NOTCH-induced transcription of HES1. Enhances phosphorylation and proteolytic turnover of the NOTCH intracellular domain in the nucleus through interaction with CDK8. Binds to CREBBP/CBP which promotes nucleosome acetylation at NOTCH enhancers and activates transcription. Induces phosphorylation and localization of CREBBP to nuclear foci. Plays a role in hematopoietic development by regulating NOTCH-mediated lymphoid cell fate decisions.
Neurogenic locus notch homolog protein 1 (NOTCH1, UniProt P46531). Functions as a receptor for membrane-bound ligands Jagged1, Jagged2 and Delta1 to regulate cell-fate determination. Upon ligand activation through the released notch intracellular domain (NICD) it forms a transcriptional activator complex with RBP-J kappa and activates genes of the enhancer of split locus. Affects the implementation of differentiation, proliferation and apoptotic programs. May be important for normal lymphocyte function. In altered form, may contribute to transformation or progression in some T-cell neoplasms. Involved in the maturation of both CD4+ and CD8+ cells in the thymus. May be important for follicular differentiation and possibly cell fate selection within the follicle. During cerebellar development, may function as a receptor for neuronal DNER and may be involved in the differentiation of Bergmann glia
Recombining binding protein suppressor of hairless (RBPJ, UniProt Q06330). Transcriptional regulator that plays a central role in Notch signaling, a signaling pathway involved in cell-cell communication that regulates a broad spectrum of cell-fate determinations. Acts as a transcriptional repressor when it is not associated with Notch proteins. When associated with some NICD product of Notch proteins (Notch intracellular domain), it acts as a transcriptional activator that activates transcription of Notch target genes. Probably represses or activates transcription via the recruitment of chromatin remodeling complexes containing histone deacetylase or histone acetylase proteins, respectively. Specifically binds to the immunoglobulin kappa-type J segment recombination signal sequence. Binds specifically to methylated DNA.